# KLF5 (KLF transcription factor 5)

Organism: Homo sapiens
Source: OmniPath curated transcription factor targets

Targets, with the resources that list them (14):
- ITGB2 (integrin subunit beta 2): CollecTRI, DoRothEA, TRRUST; PMID 22632819
- CXCR4 (C-X-C motif chemokine receptor 4): CollecTRI, DoRothEA, TRRUST; PMID 19460858
- HIF1A (hypoxia inducible factor 1 subunit alpha): CollecTRI, DoRothEA, TRRUST; PMID 23880760
- NOTCH1 (notch receptor 1): CollecTRI, DoRothEA, HOCOMOCO, TRRUST; PMID 21868761
- CCNB1 (cyclin B1): CollecTRI, DoRothEA, TRRUST; PMID 21951574
- MYH11 (myosin heavy chain 11): CollecTRI, DoRothEA, TRRUST; PMID 12707992
- CCND1 (cyclin D1): CollecTRI, DoRothEA, ExTRI, GEREDB, TRRUST; PMID 14726538, 15077182, 16102754, 17178721, 19189969, 20037604, 21953463
- CDKN2B (cyclin dependent kinase inhibitor 2B): ARACNe-GTEx, CollecTRI, DoRothEA, ExTRI, TRRUST; PMID 19056724, 19419955
- MMP9 (matrix metallopeptidase 9): CollecTRI, DoRothEA, ExTRI, NTNU.Curated, TRRUST; PMID 18617520
- FOXO1 (forkhead box O1): CollecTRI, DoRothEA, TRRUST; PMID 21487104
- TMEM37 (transmembrane protein 37): KEGG
- BIRC5 (baculoviral IAP repeat containing 5): CollecTRI, DoRothEA, DoRothEA-A, ExTRI, HTRI, HTRIdb, NTNU.Curated, TRRUST; PMID 16595680, 23869764
- FASN (fatty acid synthase): CollecTRI, DoRothEA, ExTRI, GEREDB, HOCOMOCO, NTNU.Curated, TRRUST; PMID 18774944
- FGFBP1 (fibroblast growth factor binding protein 1): ARACNe-GTEx, CollecTRI, DoRothEA, ExTRI, TRRUST; PMID 19668233, 20484041, 22632819
